MNXR115663: CO-methylating acetyl-CoA synthase

Reaction: acetyl-CoA + a [Co(I) corrinoid Fe-S protein] + H(+) = CO + CoA + a [methyl-Co(III) corrinoid Fe-S protein]
Mass and charge balanced.
Compounds:
- acetyl-CoA (MNXM1104266; chebi:57288), C23H34N7O17P3S, charge -4, SMILES CC(=O)SCCNC(=O)CCNC(=O)[C@H](O)C(C)(C)COP(=O)([O-])OP(=O)([O-])OC[C@H]1O[C@@H](N2C=NC3=C2N=CN=C3N)[C@H](O)[C@@H]1OP(=O)([O-])[O-]
- a [Co(I) corrinoid Fe-S protein] (MNXM147400; metacycM:CoI-Corrinoid-Fe-S-proteins), C67H95CoN16O16P*2, charge 1, SMILES [*]N[C@@H](CC1=CNC=[NH+]1)C([*])=O.COC1=CC=C2C(=C1)[NH+]=CN2[C@H]1O[C@H](CO)[C@@H](OP(=O)([O-])O[C@H](C)CNC(=O)CC[C@@]2(C)C3=C(C)C4=[N+]5C(=CC6=[N+]7C(=C(C)C8=[N+]9[C@@](C)([C@@H]([C@@H]2CC(N)=O)N3[Co-3]579)[C@@](C)(CC(N)=O)[C@@H]8CCC(N)=O)[C@@](C)(CC(N)=O)[C@@H]6CCC(N)=O)C(C)(C)[C@@H]4CCC(N)=O)[C@H]1O
- H(+) (MNXM1; mnx:PROTON), H, charge 1, SMILES [H+]
- CO (MNXM726637; chebi:17245), CO, charge 0, SMILES [C-]#[O+]
- CoA (MNXM727276; chebi:57287), C21H32N7O16P3S, charge -4, SMILES CC(C)(COP(=O)([O-])OP(=O)([O-])OC[C@H]1O[C@@H](N2C=NC3=C2N=CN=C3N)[C@H](O)[C@@H]1OP(=O)([O-])[O-])[C@@H](O)C(=O)NCCC(=O)NCCS
- a [methyl-Co(III) corrinoid Fe-S protein] (MNXM8875; metacycM:Methylated-corrinoid-Fe-S-Proteins), C68H98CoN16O16P*2, charge 2, SMILES [*]N[C@@H](CC1=CNC=[NH+]1)C([*])=O.COC1=CC=C2C(=C1)[NH+]=CN2[C@H]1O[C@H](CO)[C@@H](OP(=O)([O-])O[C@H](C)CNC(=O)CC[C@@]2(C)C3=C(C)C4=[N+]5C(=CC6=[N+]7C(=C(C)C8=[N+]9[C@@](C)([C@@H]([C@@H]2CC(N)=O)N3[Co-2]579C)[C@@](C)(CC(N)=O)[C@@H]8CCC(N)=O)[C@@](C)(CC(N)=O)[C@@H]6CCC(N)=O)C(C)(C)[C@@H]4CCC(N)=O)[C@H]1O
EC numbers: 2.3.1.169 (CO-methylating acetyl-CoA synthase)

The same reaction in each source database:
- MetaCyc ACETYLSYNCLTH-RXN: acetyl-CoA + a [Co(I) corrinoid Fe-S protein] + H+ <=> carbon monoxide + a [methyl-Co(III) corrinoid Fe-S protein] + coenzyme A
